# MRN complex
KEGG module M00291
Type: Structural complex Pathway ko03440 Brite ko03032 ko03400 Reference module
This entry has been withdrawn from the current release.

Required orthologs, block by block:
(1) complex of double-strand break repair protein MRE11 (MRE11, K10865) + DNA repair protein RAD50 (RAD50, K10866) + nibrin (NBN, NBS1, K10867) Genes: human MRE11, RAD50, NBN; budding yeast MRE11, RAD50; Arabidopsis MRE11, RAD50, NBS1.

Logical definition:
K10865+K10866+K10867
